Organism: Pasteurella multocida (strain Pm70)

Sub-pathway: L-serine from 3-phospho-D-glycerate
Step 2 of 3: Phosphoserine aminotransferase, gene serC (PM0837), UniProt P57881, EC 2.6.1.52
  O-phospho-L-serine + 2-oxoglutarate = 3-phosphooxypyruvate + L-glutamate [RHEA:14329]
  4-(phosphooxy)-L-threonine + 2-oxoglutarate = (R)-3-hydroxy-2-oxo-4-phosphooxybutanoate + L-glutamate [RHEA:16573]
  Cofactors: pyridoxal 5'-phosphate
  Location: Cytoplasm
  Function: Catalyzes the reversible conversion of 3-phosphohydroxypyruvate to phosphoserine and of 3-hydroxy-2-oxo-4-phosphonooxybutanoate to phosphohydroxythreonine.
  Evidence for the pathway: by sequence model

Pathway: L-serine biosynthesis (amino-acid biosynthesis) in Pasteurella multocida (strain Pm70).
